sh3gl3b (ZFIN:ZDB-GENE-040121-4)
Organism: Danio rerio
Type: Gene Ontology causal activity model

Annotated activities:
- sh3gl3b acts causally upstream of or within blood vessel lumenization [genetic interaction: PMID 23539215]
- sh3gl3b acts causally upstream of or within blood vessel morphogenesis [mutant phenotype: PMID 19308258]